A biochemical reaction

Equation:
2-Oxoadipate + NADH + H+ <=> 2-Hydroxyadipate + NAD+

Compounds:
* NAD+ (C00003, C21H28N7O14P2)
* NADH (C00004, C21H29N7O14P2)
* H+ (C00080, H)
* 2-Oxoadipate (C00322, C6H8O5)
* 2-Hydroxyadipate (C02360, C6H10O5)

Substrate-product pairs:
* NAD+ / NADH (RC00001)
* 2-Oxoadipate / 2-Hydroxyadipate (RC00031)

This reaction is 2-hydroxyadipate:NAD+ 2-oxidoreductase.
KEGG reaction R01932

Enzymes:
* 2-oxoadipate reductase (EC 1.1.1.172)

Cross-references:
* RHEA: 14796
